Organism: Mycobacterium tuberculosis (strain CDC 1551 / Oshkosh)

Member: Biotin-dependent acetyl-/propionyl-coenzyme A carboxylase beta5 subunit, gene accD5 (MT3379.1), UniProt P9WQH6, EC 2.1.3.15, 2.1.3.-
  N(6)-carboxybiotinyl-L-lysyl-[protein] + acetyl-CoA => N(6)-biotinyl-L-lysyl-[protein] + malonyl-CoA [RHEA:54728]
  N(6)-carboxybiotinyl-L-lysyl-[protein] + propanoyl-CoA => methylmalonyl-CoA + N(6)-biotinyl-L-lysyl-[protein] [RHEA:66612]
  Function: Component of a biotin-dependent acyl-CoA carboxylase complex. This subunit transfers the CO2 from carboxybiotin to the CoA ester substrate. When associated with the alpha3 subunit AccA3, is involved in the carboxylation of acetyl-CoA and propionyl-CoA.
  Evidence for the pathway: by similarity
Member: Biotin-dependent acetyl-/propionyl-coenzyme A carboxylase beta6 subunit, gene accD6 (MT2307), UniProt P9WQH4, EC 2.1.3.15, 2.1.3.-
  N(6)-carboxybiotinyl-L-lysyl-[protein] + acetyl-CoA => N(6)-biotinyl-L-lysyl-[protein] + malonyl-CoA [RHEA:54728]
  N(6)-carboxybiotinyl-L-lysyl-[protein] + propanoyl-CoA => methylmalonyl-CoA + N(6)-biotinyl-L-lysyl-[protein] [RHEA:66612]
  Function: Component of a biotin-dependent acyl-CoA carboxylase complex. This subunit transfers the CO2 from carboxybiotin to the CoA ester substrate. When associated with the alpha3 subunit AccA3, is involved in the carboxylation of acetyl-CoA and propionyl-CoA.
  Evidence for the pathway: by similarity
Member: Cyclopropane mycolic acid synthase 1, gene cmaA1 (MT3499), UniProt P9WPB6, EC 2.1.1.79
  a 1-acyl-2-(9Z)-enoyl-sn-glycero-3-phospholipid + S-adenosyl-L-methionine = a 1-acyl-2-(9-cyclopronane)-acyl-sn-glycero-3-phospholipid + S-adenosyl-L-homocysteine + H(+) [RHEA:11988]
  Location: Cytoplasm
Member: Cyclopropane mycolic acid synthase 2, gene cmaA2 (MT0524), UniProt P9WPB4, EC 2.1.1.79
  a 1-acyl-2-(9Z)-enoyl-sn-glycero-3-phospholipid + S-adenosyl-L-methionine = a 1-acyl-2-(9-cyclopronane)-acyl-sn-glycero-3-phospholipid + S-adenosyl-L-homocysteine + H(+) [RHEA:11988]
  Location: Cytoplasm
  Function: Catalyzes the formation of trans cyclopropanated ketomycolate or methoxymycolate through the conversion of a double bond to a cyclopropane ring at the proximal position of an oxygenated mycolic acid via the transfer of a methylene group from S-adenosyl-L-methionine.
Member: Mycobacterial beta-ketoacyl-[acyl-carrier-protein] synthase III, gene fabH (MT0557), UniProt P9WNG2, EC 2.3.1.301
  dodecanoyl-CoA + malonyl-[ACP] + H(+) => 3-oxotetradecanoyl-[ACP] + CO2 + CoA [RHEA:43640]
  Location: Cytoplasm
  Evidence for the pathway: by sequence model
Member: Enoyl-[acyl-carrier-protein] reductase [NADH], gene inhA (MT1531), UniProt P9WGR0, EC 1.3.1.9
  a (2E)-enoyl-[ACP] + NADH + H(+) => a 2,3-saturated acyl-[ACP] + NAD(+) [RHEA:10240]
  a (2E)-enoyl-CoA + NADH + H(+) => a 2,3-saturated acyl-CoA + NAD(+) [RHEA:18177]
  Regulation: InhA activity is controlled via phosphorylation: phosphorylation on Thr-266 decreases InhA activity (5-fold reduction) and likely negatively regulates biosynthesis of mycolic acids and growth of the bacterium. The antitubercular pro-drug isoniazid (INH) is oxidatively activated by the catalase-peroxidase KatG and then covalently binds NAD to form an adduct that inhibits the activity of InhA. The inhibitory adduct is the isonicotinic-acyl-NADH where the isonicotinic-acyl group replaces the 4S (and not the 4R) hydrogen of NADH. Similarly, the antitubercular pro-drugs ethionamide (ETH) and prothionamide (PTH) are activated by the flavoprotein monooxygenase EthA, and forms an adduct with NAD (ETH-NAD and PTH-NAD, respectively) that is a tight-binding inhibitor of InhA. Is inhibited by triclosan and derivatives, pyrazole derivative Genz-8575, indole-5-amide Genz-10850, alkyl diphenyl/diaryl ethers, pyrrolidine carboxamides, arylamides, pyridomycin, methyl-thiazoles, 4-hydroxy-2-pyridones, and N-benzyl-4-((heteroaryl)methyl)benzamides. Pyridomycin shows a unique mode of InhA inhibition by simultaneously blocking parts of the NADH and the lipid substrate-binding pocket of InhA. Is also inhibited by thiadiazole compounds, that have very attractive antitubercular properties.
  Function: Enoyl-ACP reductase of the type II fatty acid syntase (FAS-II) system, which is involved in the biosynthesis of mycolic acids, a major component of mycobacterial cell walls. Catalyzes the NADH-dependent reduction of the double bond of 2-trans-enoyl-[acyl-carrier protein], an essential step in the fatty acid elongation cycle of the FAS-II pathway. Shows preference for long-chain fatty acyl thioester substrates (>C16), and can also use 2-trans-enoyl-CoAs as alternative substrates. The mycobacterial FAS-II system utilizes the products of the FAS-I system as primers to extend fatty acyl chain lengths up to C56, forming the meromycolate chain that serves as the precursor for final mycolic acids.
  Function: Is the primary target of the first-line antitubercular drug isoniazid (INH) and of the second-line drug ethionamide (ETH). Overexpressed inhA confers INH and ETH resistance to M.tuberculosis (PubMed:12406221). The mechanism of isoniazid action against InhA is covalent attachment of the activated form of the drug to the nicotinamide ring of NAD and binding of the INH-NAD adduct to the active site of InhA. Similarly, the ETH-NAD adduct binds InhA (By similarity).
  Evidence for the pathway: by similarity
Member: 3-oxoacyl-[acyl-carrier-protein] synthase 1, gene kasA (MT2305), UniProt P9WQD8, EC 2.3.1.293
  an ultra-long-chain mono-unsaturated fatty acyl-[ACP] + malonyl-[ACP] + H(+) => a 3-oxo-ultra-long-chain mono-unsaturated fatty acyl-[ACP] + holo-[ACP] + CO2 [RHEA:65312]
  Location: Cytoplasm
  Function: Part of the mycobacterial fatty acid elongation system FAS-II, which is involved in mycolic acid biosynthesis. Catalyzes the elongation of long chain acyl-ACP substrates by the addition of two carbons from malonyl-ACP to an acyl acceptor. Involved in the initial extension of the mycolate chain and forms monounsaturated fatty acids that averaged 40 carbons in length.
  Evidence for the pathway: by similarity
Member: 3-oxoacyl-[acyl-carrier-protein] synthase 2, gene kasB (MT2306), UniProt P9WQD6, EC 2.3.1.294
  an ultra-long-chain di-unsaturated fatty acyl-[ACP] + malonyl-[ACP] + H(+) => a 3-oxo-ultra-long-chain di-unsaturated fatty acyl-[ACP] + holo-[ACP] + CO2 [RHEA:65308]
  Location: Cytoplasm
  Function: Part of the mycobacterial fatty acid elongation system FAS-II, which is involved in mycolic acid biosynthesis. Catalyzes the elongation of long chain acyl-ACP substrates by the addition of two carbons from malonyl-ACP to an acyl acceptor. Involved in extension of the mycolate chains to full lengths and produces longer chain multiunsaturated hydrocarbons averaging 54 carbons in length.
  Evidence for the pathway: by similarity
Member: 3-oxoacyl-[acyl-carrier-protein] reductase MabA, gene mabA (MT1530), UniProt P9WGT2, EC 1.1.1.100
  a 3-oxoacyl-[ACP] + NADPH + H(+) => a (3R)-hydroxyacyl-[ACP] + NADP(+) [RHEA:17397]
  Location: Secreted, cell wall
  Function: Part of the mycobacterial fatty acid elongation system FAS-II, which is involved in mycolic acid biosynthesis. Catalyzes the NADPH-dependent reduction of beta-ketoacyl derivatives, the second step of the FAS-II elongation cycle.
  Evidence for the pathway: by similarity
Member: Mycolic acid methyltransferase MmaA1, gene mmaA1 (MT0673), UniProt P9WPB0, EC 2.1.1.-
  Function: Involved in the conversion of a cis-olefin into a trans-olefin with concomitant introduction of an allylic methyl branch at the proximal position of the precursor to both the methoxy and ketomycolic acids. It directly affects the cis- to trans ratio and indirectly affects the keto to methoxy ratio (By similarity).
Member: Cyclopropane mycolic acid synthase 3, gene pcaA (MT0486), UniProt P9WPB2, EC 2.1.1.79
  a 1-acyl-2-(9Z)-enoyl-sn-glycero-3-phospholipid + S-adenosyl-L-methionine = a 1-acyl-2-(9-cyclopronane)-acyl-sn-glycero-3-phospholipid + S-adenosyl-L-homocysteine + H(+) [RHEA:11988]
  Location: Cytoplasm
  Function: Involved in the phagosome maturation block (PMB). Catalyzes the conversion of a double bond to a cyclopropane ring at the proximal position of an alpha mycolic acid via the transfer of a methylene group from S-adenosyl-L-methionine. It can use cis, cis 11,14-eicosadienoic acid and linoelaidic acid as substrate. Cyclopropanated mycolic acids are key factors participating in cell envelope permeability, host immunomodulation and persistence (By similarity).

Pathway: mycolic acid biosynthesis (lipid metabolism) in Mycobacterium tuberculosis (strain CDC 1551 / Oshkosh).
